Folate Metabolism in an organism that the file does not name
Subsystem of OptFlux repository model iBP722, a genome-scale metabolic model of an organism that the file does not name. It holds 2 reactions and 1 gene.
The model file names no subsystems; reactions are grouped by the subsystem or pathway that their identifiers have in BiGG, VMH, KEGG or MetaCyc, so a group may be only a fragment of its pathway.

reaction | equation | compartment | EC | gene rule | PMID
5-methyltetrahydrofolate:NAD+ oxidoreductase | NADH + 5,10-Methylenetetrahydrofolate + H+ -> 5-Methyltetrahydrofolate + NAD+ | cytosol | 1.5.1.20 | - | -
10-Formyltetrahydrofolate amidohydrolase | H2O + 10-Formyltetrahydrofolate -> Tetrahydrofolate + Formate | cytosol | 3.5.1.10 | Asuc_1036 | -